# ent-Cassa-12,15-diene-2beta,3beta-diol
KEGG compound C21829

Properties
Formula: C20H32O2
Exact mass: 304.2402
Mol weight: 304.47

Reactions
ent-Cassa-12,15-dien-2beta-ol + [Reduced NADPH---hemoprotein reductase] + Oxygen <=> ent-Cassa-12,15-diene-2beta,3beta-diol + [Oxidized NADPH---hemoprotein reductase] + H2O (R11985, EC 1.14.14.69)
ent-Cassa-12,15-diene-2beta,3beta-diol + [Reduced NADPH---hemoprotein reductase] + Oxygen <=> ent-3beta-Hydroxycassa-12,15-dien-2-one + [Oxidized NADPH---hemoprotein reductase] + 2 H2O (R11986, EC 1.14.14.69)
